MNXR193577: reaction in the MetaNetX namespace

Reaction: UDP + beta-D-Galf-(1->3)-alpha-D-Gal-PP-Und + H(+) = UDP-alpha-D-galactofuranose + alpha-D-Gal-PP-Und
Mass and charge balanced.
Compounds:
- UDP (MNXM1102128; chebi:58223), C9H11N2O12P2, charge -3, SMILES O=C1C=CN([C@@H]2O[C@H](COP(=O)([O-])OP(=O)([O-])[O-])[C@@H](O)[C@H]2O)C(=O)N1
- beta-D-Galf-(1->3)-alpha-D-Gal-PP-Und (MNXM1132660; metacycM:CPD-23944), C67H110O17P2, charge -2, SMILES C/C=C(/C)CC/C=C(/C)CC/C=C(/C)CC/C=C(/C)CC/C=C(/C)CC/C=C(/C)CC/C=C(/C)CC/C=C(/C)CC/C=C(\C)CC/C=C(\C)CC/C=C(\C)COP(=O)([O-])OP(=O)([O-])O[C@H]1O[C@H](CO)[C@H](O)[C@H](O[C@@H]2O[C@@H]([C@H](O)CO)[C@H](O)[C@H]2O)[C@H]1O
- H(+) (MNXM1; mnx:PROTON), H, charge 1, SMILES [H+]
- UDP-alpha-D-galactofuranose (MNXM1102185; chebi:66915), C15H22N2O17P2, charge -2, SMILES O=C1C=CN([C@@H]2O[C@H](COP(=O)([O-])OP(=O)([O-])O[C@H]3O[C@@H]([C@H](O)CO)[C@H](O)[C@H]3O)[C@@H](O)[C@H]2O)C(=O)N1
- alpha-D-Gal-PP-Und (MNXM1371468; metacycM:CPD-191), C61H100O12P2, charge -2, SMILES C/C=C(/C)CC/C=C(/C)CC/C=C(/C)CC/C=C(/C)CC/C=C(/C)CC/C=C(/C)CC/C=C(/C)CC/C=C(/C)CC/C=C(\C)CC/C=C(\C)CC/C=C(\C)COP(=O)([O-])OP(=O)([O-])O[C@H]1O[C@H](CO)[C@H](O)[C@H](O)[C@H]1O
EC numbers: 2.4.1

The same reaction in each source database:
- MetaCyc RXN-21971: UDP-alpha-D-galactofuranose + alpha-D-Gal-PP-Und => UDP + beta-D-Galf-(1->3)-alpha-D-Gal-PP-Und + H+
